Aifm2 (MGI:MGI:1918611)
Organism: Mus musculus
Type: Gene Ontology causal activity model

Annotated activities:
- Aifm2 acts causally upstream of or within apoptotic mitochondrial changes [sequence orthology: GO_REF:0000008]
Other statements:
- Aifm2 (located in cytoplasm) [sequence orthology: GO_REF:0000008]
- Aifm2 (located in mitochondrion) [sequence orthology: GO_REF:0000008]